Dual serine/threonine and tyrosine protein kinase (gene DSTYK, UniProt Q6XUX3, HMDBP09467, locus 1q32.1); also called Dusty PK, Dusty protein kinase, RIP-homologous kinase, Receptor-interacting serine/threonine-protein kinase 5, SgK496, Sugen kinase 496

Organism: Homo sapiens
Type: enzyme
EC: 2.7.12.1
Location: Cytoplasm
General function: Involved in protein kinase activity
Specific function: May induce both caspase-dependent apoptosis and caspase- independent cell death
Domains: Pkinase (PF00069)

Associated metabolites:
Adenosine triphosphate; ADP

Gene Ontology:
Function: protein serine/threonine kinase activity; protein kinase activity; atp binding; adenyl ribonucleotide binding; adenyl nucleotide binding; nucleoside binding; binding; catalytic activity; purine nucleoside binding; kinase activity; transferase activity, transferring phosphorus-containing groups; transferase activity
Process: protein amino acid phosphorylation; phosphorylation; phosphate metabolic process; phosphorus metabolic process; metabolic process; cellular metabolic process

References:
PMID 15489334, PMID 16710414, PMID 19369195, PMID 9455484, PMID 17123648, PMID 15178406